RPRD2 (regulation of nuclear pre-mRNA domain containing 2)
Signalling relations curated in SPIKE. Organism: Homo sapiens.

- Upstream: ATM regulates (effect not stated) RPRD2 by phosphorylation [Matsuoka 2007, PMID 17525332] [Bennetzen 2010, PMID 20164059]
- Interacts with: WWOX [PMID 16055720]; UPF1 (Y2H) [PMID 15231747]